C1y-C4a:O7x-*:C1x+O1a-C1b+O4a; O7x-O6a:C1y-*:C7x-C6a
KEGG reaction class RC01264 (atom-type changes at the reaction centre, the different atoms and the matched atoms)

Substrate-product pairs:
6-Hydroxyhexan-6-olide / Adipate semialdehyde

Reactions:
6-Hydroxyhexan-6-olide <=> Adipate semialdehyde (R05098)

Pathways:
Caprolactam degradation (rn00930)
